iECO111_1330: Biomass and maintenance functions
Organism: Escherichia coli O111:H- str. 11128
4 reactions and 2 genes.

1. E. coli biomass objective function (iJO1366) - WT - with 53.95 GAM estimate
   0.000223 10-Formyltetrahydrofolate [cytosol] + 0.000223 2-Demethylmenaquinol 8 [cytosol] + 2.5e-05 [2Fe-2S] iron-sulfur cluster [cytosol] + 0.000248 [4Fe-4S] iron-sulfur cluster [cytosol] + 0.000223 5-Methyltetrahydrofolate [cytosol] + 0.000279 Acetyl-CoA [cytosol] + 0.000223 Adenosylcobalamin [cytosol] + 0.499149 L-Alanine [cytosol] + 0.000223 S-Adenosyl-L-methionine [cytosol] + 0.28742 L-Arginine [cytosol] + 0.234232 L-Asparagine [cytosol] + 0.234232 L-Aspartate [cytosol] + 54.12 ATP [cytosol] + 0.000116 Bis-molybdopterin guanine dinucleotide [cytosol] + 2e-06 Biotin [cytosol] + 0.004952 Calcium [cytosol] + 0.000223 Chorismate [cytosol] + 0.004952 Chloride [cytosol] + 0.002944 Cardiolipin (tetrahexadecanoyl, n-C16:0) [periplasm] + 0.00229 Cardiolipin (tetrahexadec-9-enoyl, n-C16:1) [periplasm] + 0.00118 Cardiolipin (tetraoctadec-11-enoyl, n-C18:1) [periplasm] + 0.000168 CoA [cytosol] + 2.4e-05 Co2+ [cytosol] + 0.008151 Core oligosaccharide lipid A [extracellular space] + 0.129799 CTP [cytosol] + 0.000674 Copper [cytosol] + 0.088988 L-Cysteine [cytosol] + 0.024805 DATP [cytosol] + 0.025612 DCTP [cytosol] + 0.025612 DGTP [cytosol] + 0.024805 DTTP [cytosol] + 0.000223 Enterochelin [cytosol] + 0.000223 FAD [cytosol] + 0.006388 Fe2+ [cytosol] + 0.007428 Iron (Fe3+) [cytosol] + 0.255712 L-Glutamine [cytosol] + 0.255712 L-Glutamate [cytosol] + 0.595297 Glycine [cytosol] + 0.154187 Glycogen [cytosol] + 0.000223 Reduced glutathione [cytosol] + 0.209121 GTP [cytosol] + 48.7529 H2O [cytosol] + 0.000223 Heme O [cytosol] + 0.092056 L-Histidine [cytosol] + 0.282306 L-Isoleucine [cytosol] + 0.18569 Potassium [cytosol] + 0.437778 L-Leucine [cytosol] + 3e-06 Lipoate (protein bound) [cytosol] + 0.333448 L-Lysine [cytosol] + 3.1e-05 Malonyl CoA [cytosol] + 0.149336 L-Methionine [cytosol] + 0.008253 Magnesium [cytosol] + 0.000223 5,10-Methylenetetrahydrofolate [cytosol] + 0.000658 Manganese [cytosol] + 7e-06 Molybdate [cytosol] + 7e-06 Molybdopterin cytosine dinucleotide [cytosol] + 7e-06 Molybdopterin guanine dinucleotide [cytosol] + 0.000223 Menaquinol 8 [cytosol] + 0.001345 Two linked disacharide tripeptide murein units (uncrosslinked, middle of chain) [periplasm] + 0.000605 Two disacharide linked murein units, tripeptide crosslinked tetrapeptide (A2pm->D-ala) (middle of chain) [periplasm] + 0.005381 Two linked disacharide tetrapeptide murein units (uncrosslinked, middle of chain) [periplasm] + 0.005448 Two disacharide linked murein units, tetrapeptide corsslinked tetrapeptide (A2pm->D-ala) (middle of chain) [periplasm] + 0.000673 Three disacharide linked murein units (tetrapeptide crosslinked tetrapeptide (A2pm->D-ala) & tetrapeptide corsslinked tetrapeptide (A2pm->D-ala)) (middle of chain) [periplasm] + 0.001787 NAD+ [cytosol] + 4.5e-05 NADH [cytosol] + 0.000112 NADP+ [cytosol] + 0.000335 NADPH [cytosol] + 0.012379 Ammonium [cytosol] + 0.000307 Nickel [cytosol] + 0.012366 Phosphatidylethanolamine (dihexadecanoyl, n-C16:0) [cytosol] + 0.031798 Phosphatidylethanolamine (dihexadecanoyl, n-C16:0) [periplasm] + 0.009618 Phosphatidylethanolamine (dihexadec-9enoyl, n-C16:1) [cytosol] + 0.024732 Phosphatidylethanolamine (dihexadec-9enoyl, n-C16:1) [periplasm] + 0.004957 Phosphatidylethanolamine (dioctadec-11-enoyl, n-C18:1) [cytosol] + 0.012747 Phosphatidylethanolamine (dioctadec-11-enoyl, n-C18:1) [periplasm] + 0.005707 Phosphatidylglycerol (dihexadecanoyl, n-C16:0) [cytosol] + 0.004892 Phosphatidylglycerol (dihexadecanoyl, n-C16:0) [periplasm] + 0.004439 Phosphatidylglycerol (dihexadec-9-enoyl, n-C16:1) [cytosol] + 0.003805 Phosphatidylglycerol (dihexadec-9-enoyl, n-C16:1) [periplasm] + 0.002288 Phosphatidylglycerol (dioctadec-11-enoyl, n-C18:1) [cytosol] + 0.001961 Phosphatidylglycerol (dioctadec-11-enoyl, n-C18:1) [periplasm] + 0.180021 L-Phenylalanine [cytosol] + 0.000223 Protoheme [cytosol] + 0.214798 L-Proline [cytosol] + 0.03327 Putrescine [cytosol] + 0.000223 Pyridoxal 5'-phosphate [cytosol] + 0.000223 Ubiquinol-8 [cytosol] + 0.000223 Riboflavin [cytosol] + 0.209684 L-Serine [cytosol] + 0.000223 Siroheme [cytosol] + 0.004126 Sulfate [cytosol] + 0.006744 Spermidine [cytosol] + 9.8e-05 Succinyl-CoA [cytosol] + 0.000223 5,6,7,8-Tetrahydrofolate [cytosol] + 0.000223 Thiamine diphosphate [cytosol] + 0.246506 L-Threonine [cytosol] + 0.055234 L-Tryptophan [cytosol] + 0.133993 L-Tyrosine [cytosol] + 5.5e-05 Undecaprenyl diphosphate [cytosol] + 0.140101 UTP [cytosol] + 0.411184 L-Valine [cytosol] + 0.000324 Zinc [cytosol] -> 53.95 ADP [cytosol] + 53.95 H+ [cytosol] + 53.9459 Phosphate [cytosol] + 0.749831 Diphosphate [cytosol]

2. E. coli biomass objective function (iJO1366) - core - with 53.95 GAM estimate
   0.000223 10-Formyltetrahydrofolate [cytosol] + 2.6e-05 [2Fe-2S] iron-sulfur cluster [cytosol] + 0.000223 2-Octaprenyl-6-hydroxyphenol [cytosol] + 0.00026 [4Fe-4S] iron-sulfur cluster [cytosol] + 0.513689 L-Alanine [cytosol] + 0.000223 S-Adenosyl-L-methionine [cytosol] + 0.295792 L-Arginine [cytosol] + 0.241055 L-Asparagine [cytosol] + 0.241055 L-Aspartate [cytosol] + 54.1248 ATP [cytosol] + 0.000122 Bis-molybdopterin guanine dinucleotide [cytosol] + 2e-06 Biotin [cytosol] + 0.005205 Calcium [cytosol] + 0.005205 Chloride [cytosol] + 0.000576 CoA [cytosol] + 2.5e-05 Co2+ [cytosol] + 0.133508 CTP [cytosol] + 0.000709 Copper [cytosol] + 0.09158 L-Cysteine [cytosol] + 0.026166 DATP [cytosol] + 0.027017 DCTP [cytosol] + 0.027017 DGTP [cytosol] + 0.026166 DTTP [cytosol] + 0.000223 FAD [cytosol] + 0.006715 Fe2+ [cytosol] + 0.007808 Iron (Fe3+) [cytosol] + 0.26316 L-Glutamine [cytosol] + 0.26316 L-Glutamate [cytosol] + 0.612638 Glycine [cytosol] + 0.215096 GTP [cytosol] + 48.6015 H2O [cytosol] + 0.094738 L-Histidine [cytosol] + 0.290529 L-Isoleucine [cytosol] + 0.195193 Potassium [cytosol] + 0.019456 KDO(2)-lipid IV(A) [extracellular space] + 0.450531 L-Leucine [cytosol] + 0.343161 L-Lysine [cytosol] + 0.153686 L-Methionine [cytosol] + 0.008675 Magnesium [cytosol] + 0.000223 5,10-Methylenetetrahydrofolate [cytosol] + 0.000691 Manganese [cytosol] + 7e-06 Molybdate [cytosol] + 0.013894 Two disacharide linked murein units, pentapeptide crosslinked tetrapeptide (A2pm->D-ala) (middle of chain) [periplasm] + 0.001831 NAD+ [cytosol] + 0.000447 NADP+ [cytosol] + 0.013013 Ammonium [cytosol] + 0.000323 Nickel [cytosol] + 0.017868 Phosphatidylethanolamine (dihexadecanoyl, n-C16:0) [cytosol] + 0.045946 Phosphatidylethanolamine (dihexadecanoyl, n-C16:0) [periplasm] + 0.054154 Phosphatidylethanolamine (dihexadec-9enoyl, n-C16:1) [cytosol] + 0.02106 Phosphatidylethanolamine (dihexadec-9enoyl, n-C16:1) [periplasm] + 0.185265 L-Phenylalanine [cytosol] + 0.000223 Protoheme [cytosol] + 0.221055 L-Proline [cytosol] + 0.000223 Pyridoxal 5'-phosphate [cytosol] + 0.000223 Riboflavin [cytosol] + 0.215792 L-Serine [cytosol] + 0.000223 Siroheme [cytosol] + 0.004338 Sulfate [cytosol] + 0.000223 5,6,7,8-Tetrahydrofolate [cytosol] + 0.000223 Thiamine diphosphate [cytosol] + 0.253687 L-Threonine [cytosol] + 0.056843 L-Tryptophan [cytosol] + 0.137896 L-Tyrosine [cytosol] + 5.5e-05 Undecaprenyl diphosphate [cytosol] + 0.144104 UTP [cytosol] + 0.423162 L-Valine [cytosol] + 0.000341 Zinc [cytosol] -> 53.95 ADP [cytosol] + 53.95 H+ [cytosol] + 53.9457 Phosphate [cytosol] + 0.773903 Diphosphate [cytosol]

3. ATP maintenance requirement, EC 3.6.1.5, 3.6.3.34, 3.6.3.20, 3.6.3.53, 3.6.3.8, 3.6.3.32, 3.6.4.12, 3.6.3.48, 3.6.3.40, 3.6.3.9, 3.6.3.23, 3.6.3.22, 3.6.3.54, 3.6.3.1, 3.6.1.8, 3.6.3.29, 3.6.3.17, 3.6.3.50, 3.6.3.39, 3.6.3.19, 3.6.3.4, 3.6.3.35, 3.6.3.16, 3.6.4.4, 3.6.3.37, 3.6.4.8, 3.6.3.31, 3.6.3.6, 3.6.4.5, 3.6.3.52, 3.6.3.2, 3.6.3.14, 3.6.3.51, 3.6.3.25, 3.6.3.38, 3.6.3.33, 3.6.3.43, 3.6.4.10, 3.6.4.13, 3.6.3.3, 3.6.3.10, 3.6.3.24, 3.6.3.44, 3.6.3.15, 3.6.3.5, 3.6.1.3, 3.6.1.15, 3.6.4.2, 3.6.4.3, 3.6.3.42, 3.6.3.11, 3.6.3.28, 3.6.3.30, 3.6.4.1, 3.6.4.11, 3.6.3.47, 3.6.4.6, 3.6.3.36, 3.6.3.21, 3.6.3.12, 3.6.3.18, 3.6.3.26, 3.6.3.27, 3.6.3.7, 3.6.4.9, 3.6.4.7, 3.6.3.46, 3.6.3.41, 3.6.3.49
   ATP + H2O -> ADP + H+ + Phosphate  (cytosol)

4. Nucleoside-triphosphatase (ATP), EC 3.6.1.5, 3.6.3.34, 3.6.3.20, 3.6.3.53, 3.6.3.8, 3.6.3.32, 3.6.4.12, 3.6.3.48, 3.6.3.40, 3.6.3.9, 3.6.3.23, 3.6.3.22, 3.6.3.54, 3.6.3.1, 3.6.1.8, 3.6.3.29, 3.6.3.17, 3.6.3.50, 3.6.3.39, 3.6.3.19, 3.6.3.4, 3.6.3.35, 3.6.3.16, 3.6.4.4, 3.6.3.37, 3.6.4.8, 3.6.3.31, 3.6.3.6, 3.6.4.5, 3.6.3.52, 3.6.3.2, 3.6.3.14, 3.6.3.51, 3.6.3.25, 3.6.3.38, 3.6.3.33, 3.6.3.43, 3.6.4.10, 3.6.4.13, 3.6.3.3, 3.6.3.10, 3.6.3.24, 3.6.3.44, 3.6.3.15, 3.6.3.5, 3.6.1.3, 3.6.1.15, 3.6.4.2, 3.6.4.3, 3.6.3.42, 3.6.3.11, 3.6.3.28, 3.6.3.30, 3.6.4.1, 3.6.4.11, 3.6.3.47, 3.6.4.6, 3.6.3.36, 3.6.3.21, 3.6.3.12, 3.6.3.18, 3.6.3.26, 3.6.3.27, 3.6.3.7, 3.6.4.9, 3.6.4.7, 3.6.3.46, 3.6.3.41, 3.6.3.49
   ATP + H2O -> ADP + H+ + Phosphate  (cytosol)
   Genes: hscC or rsgA

Genes: hscC, rsgA